MNXR149505: R06332

Reaction: Gibberellin A20 (MNXM1364182) = Gibberellin A9 (MNXM1364193)
Not balanced or not checked.
Compounds:
- Gibberellin A20 (MNXM1364182; keggC:C02035), C19H24O5, charge 0, SMILES C=C1C[C@]23C[C@@]1(O)CC[C@H]2[C@@]12CCC[C@](C)(C(=O)O1)[C@H]2[C@@H]3C(=O)O
- Gibberellin A9 (MNXM1364193; keggC:C11863), C19H24O4, charge 0, SMILES C=C1C[C@]23C[C@H]1CC[C@H]2[C@@]12CCC[C@](C)(C(=O)O1)[C@H]2[C@@H]3C(=O)O

The same reaction in each source database:
- KEGG R06332: Gibberellin A9 <=> Gibberellin A20
- ModelSEED rxn04205 (R06332): Gibberellin A9 = Gibberellin 20
